MNXR186824: reaction in the MetaNetX namespace

Reaction: 15,15-dimethyl-2-epi-fumiquinazoline A + ACP = a fumiquinazoline F-indoline-3'-ol-2'-2-aminoisobutanoyl-[acp]
Not balanced or not checked.
Compounds:
- 15,15-dimethyl-2-epi-fumiquinazoline A (MNXM147689; metacycM:CPD-17884), C25H25N5O4, charge 0, SMILES C[C@@H]1NC(=O)[C@@H](C[C@]2(O)C3=CC=CC=C3N3C(=O)C(C)(C)N[C@H]32)N2C(=O)C3=CC=CC=C3N=C12
- ACP (MNXM740696; seedM:cpd11493)
- a fumiquinazoline F-indoline-3'-ol-2'-2-aminoisobutanoyl-[acp] (MNXM148243; metacycM:CPD-17883), C39H50N8O12PS*2, charge -1, SMILES [*]N[C@@H](COP(=O)([O-])OCC(C)(C)[C@@H](O)C(=O)NCCC(=O)NCCSC(=O)C(C)(C)N[C@@H]1NC2=CC=CC=C2[C@@]1(O)C[C@@H]1C(=O)N[C@@H](C)C2=NC3=CC=CC=C3C(=O)N21)C([*])=O

The same reaction in each source database:
- ModelSEED rxn46351: CPD-17883 = ACP + 11',11'--dimethyl-2'-epi-fumiquinazoline A
